PTGES3, prostaglandin E synthase 3 (cytosolic) (Homo sapiens)
============================================================

Lipid-related gene in the LIPID MAPS Proteome Database (LMP000671). Gene ID 10728. UniProt Q15185.

Synonyms: P23; TEBP; cPGES
Alternate names: prostaglandin E synthase 3; Hsp90 co-chaperone; telomerase-binding protein p23; progesterone receptor complex p23; cytosolic prostaglandin E synthase; cytosolic prostaglandin E2 synthase; unactive progesterone receptor, 23 kD
Map Location: 12q13.3 12
EC Number: 5.3.99.3
Biophysicochemical Properties: Kinetic parameters: KM=14 uM for PGH2 ; Vmax=190 nmol/min/mg enzyme toward PGH2 ;
Catalytic Activity: (5Z,13E)-(15S)-9-alpha,11-alpha-epidioxy-15- hydroxyprosta-5,13-dienoate = (5Z,13E)-(15S)-11-alpha,15- dihydroxy-9-oxoprosta-5,13-dienoate.
Function: Cytosolic prostaglandin synthase that catalyzes the oxidoreduction of prostaglandin endoperoxide H2 (PGH2) to prostaglandin E2 (PGE2) (PubMed:10922363). Molecular chaperone that localizes to genomic response elements in a hormone-dependent manner and disrupts receptor-mediated transcriptional activation, by promoting disassembly of transcriptional regulatory complexes (PubMed:11274138, PubMed:12077419). Facilitates HIF alpha proteins hydroxylation via interaction with EGLN1/PHD2, leading to recruit EGLN1/PHD2 to the HSP90 pathway (PubMed:24711448). {ECO
Pathway: Lipid metabolism; prostaglandin biosynthesis.
Similarity: Belongs to the p23/wos2 family.
Similarity: Contains 1 CS domain. {ECO
Subcellular Location: Cytoplasm.
Subunit: Binds to the progesterone receptor. Interacts with TERT; the interaction, together with HSP90AA1, is required for correct assembly and stabilization of the telomerase holoenzyme complex. Interacts (via PXLE motif) with EGLN1/PHD2, recruiting EGLN1/PHD2 to the HSP90 pathway to facilitate HIF alpha proteins hydroxylation. {ECO
Reactome pathways: Attenuation phase; HSF1 activation; Synthesis of Prostaglandins (PG) and Thromboxanes (TX)
GO function: prostaglandin-E synthase activity (IDA); telomerase activity (IDA); unfolded protein binding (IDA)
GO process: RNA-dependent DNA replication (IDA); arachidonic acid metabolic process (TAS); cell proliferation (IEA); chaperone cofactor-dependent protein refolding (IDA); cyclooxygenase pathway (TAS); glucocorticoid receptor signaling pathway (IEA); glycogen biosynthetic process (IEA); lung saccule development (IEA); prostaglandin biosynthetic process (IDA); signal transduction (TAS); skin development (IEA); small molecule metabolic process (TAS); telomere maintenance (TAS)
GO component: chromosome, telomeric region (IC); cytoplasm (IDA); cytosol (TAS); extracellular vesicular exosome (IDA); nucleus (IDA); telomerase holoenzyme complex (IDA)
Domains: CS domain; HSP20-like chaperone